Vasotocin
Homo sapiens, Comparative Toxicogenomics Database, MeSH D014668

Vasotocin results in increased activity of protein:
- CFTR (PMID 15685210)
